SIRT5: innate immunity interactions
Curated in InnateDB. Organism: Homo sapiens.

- APP interacts with SIRT5 (physical association). protein array, PMID 21832049